Pathway figure: Hypothetical model of HGF/SF activation in cancer
Paper: Mechanisms of Hepatocyte Growth Factor Activation in Cancer Tissues. Makiko Kawaguchi, et al. Cancers (Basel). 2014 Dec;6(4):1890-1904. PMC4276949, F1
Candidate Homo sapiens genes, from OCR of the figure and alias matching: SF, TMPRSS13, HAL, HGF, KLK4, KLK5, SEA

Caption: Hypothetical model of HGF/SF activation in cancer. There are two major pathways in the activation of HGF/SF in tumor tissue. One is HGFA-mediated pathway that is closely linked to activation of the coagulation cascade. Another pathway is TTSPs-mediated one, in which matriptase likely has a signiificant role. Cellular Kunitz-type serine protease inhibitors, HAI-1 and HAI-2, have crucial roles in the regulation of these HGF/SF-activating proteases in tumor tissues.
